Tolbutamide
Rattus norvegicus, Comparative Toxicogenomics Database, MeSH D014044

Tolbutamide results in increased expression of protein:
- Ccnd1, Ccnd3, Cdkn1a, Cdkn1b (PMID 16718685)
- Gja1 (PMID 11741589)

Tolbutamide results in decreased expression of protein:
- Mki67 (PMID 16718685)
- Ugdh (PMID 4270849)

Tolbutamide results in increased secretion of protein:
- Gcg (PMID 15919803)

Tolbutamide results in decreased phosphorylation of protein:
- Rb1 (PMID 16718685)

Tolbutamide results in increased expression of mRNA:
- Tp53 (PMID 16426753)

Interactions in context:
- GJA1 promotes the reaction [Tolbutamide results in increased expression of CDKN1A protein] (PMID 16718685)
- Tolbutamide promotes the reaction [Bucladesine results in increased expression of GJA1 protein] (PMID 11741589)

Effects on cell and tissue processes:
- Tolbutamide promotes the reaction [Oxygen deficiency results in increased apoptotic process], in Hippocampus, Neurons, Cells, Cultured (PMID 16426753)
- Tolbutamide results in increased apoptotic process, in Insulin-Secreting Cells, Cells, Cultured (PMID 9837930)
- trichostatin A inhibits the reaction [Tolbutamide promotes the reaction [Oxygen deficiency results in increased apoptotic process]], in Hippocampus, Neurons, Cells, Cultured (PMID 16426753)
- Tolbutamide results in decreased ATP-activated inward rectifier potassium channel activity, in Pancreas, Insulin-Secreting Cells, Islets of Langerhans, Cell Line (PMID 15613469)
- Tolbutamide inhibits the reaction [1-Methyl-4-phenylpyridinium results in increased cell death], in PC12 Cells (PMID 16310184)
- GJA1 promotes the reaction [Tolbutamide results in decreased cell population proliferation], in Neuroglia, Cell Line, Tumor (PMID 16718685)
- Tolbutamide results in decreased cell population proliferation, in Neuroglia, Cell Line, Tumor (PMID 16718685)
- Tolbutamide results in decreased gluconeogenesis, in Hepatocytes (PMID 8231177)
- Tolbutamide inhibits the reaction [AGT protein modified form results in increased glycogen catabolic process], in Liver (PMID 3092832)
- Tolbutamide inhibits the reaction [AVP protein results in increased glycogen catabolic process], in Liver (PMID 3092832)
- Tolbutamide inhibits the reaction [Calcimycin results in increased glycogen catabolic process], in Liver (PMID 3092832)
- Tolbutamide inhibits the reaction [Phenylephrine results in increased glycogen catabolic process], in Liver (PMID 3092832)
- Tolbutamide promotes the reaction [INS1 protein inhibits the reaction [Phenylephrine results in increased glycogen catabolic process]], in Liver (PMID 3092832)
- Tolbutamide results in increased glycogen catabolic process, in Heart (PMID 6881364)
- Tolbutamide results in increased glycolytic process, in Heart (PMID 6881364)
- Glucose affects the reaction [Tolbutamide results in increased monoatomic ion transport], in Insulin-Secreting Cells, Cells, Cultured (PMID 15565369)
- Tolbutamide results in increased monoatomic ion transport, in Insulin-Secreting Cells, Cells, Cultured (PMID 15565369)
- [Ethanol co-treated with Tolbutamide] results in decreased oxidative phosphorylation, in Heart, Mitochondria (PMID 1036417)
- [Glucose co-treated with Tolbutamide] results in increased positive regulation of cell size, in Insulin-Secreting Cells, Cells, Cultured (PMID 15565369)
- Tolbutamide affects regulation of membrane potential, in Insulin-Secreting Cells, Cells, Cultured (PMID 15565369)
- Tolbutamide results in increased regulation of membrane potential, in Aorta, Myocytes, Smooth Muscle (PMID 9927157)
- [diosmetin affects xenobiotic metabolic process] which results in decreased metabolism of Tolbutamide, in Microsomes, Liver (PMID 34843882)
- [hydroxygenkwanin affects xenobiotic metabolic process] which results in decreased metabolism of Tolbutamide, in Microsomes, Liver (PMID 34843882)
